Curated model of A. baumannii ATCC 19606 (BioModels MODEL2406250008): Fluorobenzoate degradation
Organism: Acinetobacter baumannii ATCC 19606 = CIP 70.34 = JCM 6841
13 reactions and 7 genes.

reaction | equation | compartment | EC | gene rule | PMID
2-fluorobenzoate,NADH:oxygen oxidoreductase (1,2-hydroxylating) | NADH + Oxygen + H+ + 2-Fluorobenzoate <=> NAD+ + 2-Fluorocyclohexadiene-cis,cis-1,2-diol-1-carboxylate | cytoplasm | 1.14.12.10 | PROKKA_03468 and PROKKA_03467 and PROKKA_03469 | -
2-fluorobenzoate,NADH:oxygen oxidoreductase (1,2-hydroxylating) | NADH + Oxygen + H+ + 2-Fluorobenzoate <=> NAD+ + 6-Fluorocyclohexadiene-cis,cis-1,2-diol-1-carboxylate | cytoplasm | 1.14.12.10 | PROKKA_03468 and PROKKA_03467 and PROKKA_03469 | -
3-fluorobenzoate,NADH:oxygen oxidoreductase (1,2-hydroxylating) | NADH + Oxygen + H+ + 3-Fluorobenzoate <=> NAD+ + 3-Fluorocyclohexadiene-cis,cis-1,2-diol-1-carboxylate | cytoplasm | 1.14.12.10 | PROKKA_03468 and PROKKA_03467 and PROKKA_03469 | -
3-fluorocyclohexadiene-cis,cis-1,2-diol-1-carboxylate:NAD+oxidoreductase (decarboxylating) | NAD+ + 3-Fluorocyclohexadiene-cis,cis-1,2-diol-1-carboxylate <=> NADH + CO2 + H+ + 3-Fluorocatechol | cytoplasm | 1.3.1.25 | PROKKA_03466 | -
3-fluorocatechol:oxygen 1,2-oxidoreductase | Oxygen + 3-Fluorocatechol <=> 2-Fluoro-cis,cis-muconate | cytoplasm | 1.13.11.1 | PROKKA_02785 | -
3-fluorobenzoate,NADH:oxygen oxidoreductase (1,2-hydroxylating) | NADH + Oxygen + H+ + 3-Fluorobenzoate <=> NAD+ + 5-Fluorocyclohexadiene-cis,cis-1,2-diol-1-carboxylate | cytoplasm | 1.14.12.10 | PROKKA_03468 and PROKKA_03467 and PROKKA_03469 | -
5-Fluorocyclohexadiene-cis,cis-1,2-diol-1-carboxylate:NAD+oxidoreductase (decarboxylating) | NAD+ + 5-Fluorocyclohexadiene-cis,cis-1,2-diol-1-carboxylate <=> NADH + CO2 + H+ + 4-Fluorocatechol | cytoplasm | 1.3.1.25 | PROKKA_03466 | -
4-fluorocyclohexadiene-cis,cis-1,2-diol-1-carboxylate:NAD+oxidoreductase (decarboxylating) | NAD+ + 4-Fluorocyclohexadiene-cis,cis-1,2-diol-1-carboxylate <=> NADH + CO2 + H+ + 4-Fluorocatechol | cytoplasm | 1.3.1.25 | PROKKA_03466 | -
4-fluorocatechol:oxygen 1,2-oxidoreductase | Oxygen + 4-Fluorocatechol <=> 3-Fluoro-cis,cis-muconate | cytoplasm | 1.13.11.1 | PROKKA_02785 | -
4-fluoromuconolactone lyase (decyclizing) | 3-Fluoro-cis,cis-muconate <=> 4-Fluoromuconolactone | cytoplasm | 5.5.1.1 | PROKKA_02787 | -
4-fluoromuconolactone lactonohydrolase | H2O + 4-Fluoromuconolactone <=> 2-Maleylacetate + Hydrofluoric acid | cytoplasm | 3.1.1.45 | PROKKA_02933 | -
5-fluoromuconolactone lactonohydrolase | H2O + 5-Fluoromuconolactone <=> 2-Maleylacetate + Hydrofluoric acid | cytoplasm | 3.1.1.45 | PROKKA_02933 | -
4-fluorobenzoate,NADH:oxygen oxidoreductase (1,2-hydroxylating) | NADH + Oxygen + H+ + 4-Fluorobenzoate <=> NAD+ + 4-Fluorocyclohexadiene-cis,cis-1,2-diol-1-carboxylate | cytoplasm | 1.14.12.10 | PROKKA_03468 and PROKKA_03467 and PROKKA_03469 | -